Organism: Homo sapiens
Location: Secreted
General function: Involved in metal ion binding
Specific function: Can interact with DNA and histones and may scavenge nuclear material released from damaged circulating cells. May also function as a calcium-dependent lectin
Domains: Pentaxin (PF00354)

Associated metabolites
Calcium

References
PMID 19159218, PMID 15489334, PMID 16710414, PMID 19413330, PMID 16959974, PMID 16335952, PMID 2987268, PMID 3029048, PMID 4055725, PMID 81686, PMID 8202534, PMID 15174148, PMID 8114934, PMID 9217261

Protein: Serum amyloid P-component (gene APCS, UniProt P02743, HMDBP07988, locus 1q21-q23); also called 9.5S alpha-1-glycoprotein, SAP, Serum amyloid P-component(1-203)